RHEA:84271: castasterone(in) + ATP + H2O = castasterone(out) + ADP + phosphate + H(+)

Left side:
- castasterone (inside): CHEBI:23051; formula C28H48O5, charge 0; SMILES CC(C)[C@H](C)[C@@H](O)[C@H](O)[C@@H](C)[C@H]1CC[C@H]2[C@@H]3CC(=O)[C@H]4C[C@H](O)[C@H](O)C[C@]4(C)[C@H]3CC[C@]12C
- ATP [ATP(4−)]: CHEBI:30616; formula C10H12N5O13P3, charge -4; SMILES Nc1ncnc2c1ncn2[C@@H]1O[C@H](COP(=O)([O-])OP(=O)([O-])OP(=O)([O-])[O-])[C@@H](O)[C@H]1O
- H2O [water]: CHEBI:15377; formula H2O, charge 0; SMILES O
Right side:
- castasterone (outside): CHEBI:23051; formula C28H48O5, charge 0; SMILES CC(C)[C@H](C)[C@@H](O)[C@H](O)[C@@H](C)[C@H]1CC[C@H]2[C@@H]3CC(=O)[C@H]4C[C@H](O)[C@H](O)C[C@]4(C)[C@H]3CC[C@]12C
- ADP [ADP(3−)]: CHEBI:456216; formula C10H12N5O10P2, charge -3; SMILES Nc1ncnc2c1ncn2[C@@H]1O[C@H](COP(=O)([O-])OP(=O)([O-])[O-])[C@@H](O)[C@H]1O
- phosphate [hydrogenphosphate]: CHEBI:43474; formula HO4P, charge -2; SMILES O=P([O-])([O-])O
- H(+) [hydron]: CHEBI:15378; formula H, charge 1; SMILES [H+]
Reaction SMILES (left to right): [H][C@@]12CC(=O)[C@@]3([H])C[C@H](O)[C@H](O)C[C@]3(C)[C@@]1([H])CC[C@@]1(C)[C@@]2([H])CC[C@]1([H])[C@H](C)[C@@H](O)[C@H](O)[C@@H](C)C(C)C.NC1=NC=NC2=C1N=CN2[C@@H]1O[C@H](COP(=O)([O-])OP(=O)([O-])OP(=O)([O-])[O-])[C@@H](O)[C@H]1O.[H]O[H]>>[H][C@@]12CC(=O)[C@@]3([H])C[C@H](O)[C@H](O)C[C@]3(C)[C@@]1([H])CC[C@@]1(C)[C@@]2([H])CC[C@]1([H])[C@H](C)[C@@H](O)[C@H](O)[C@@H](C)C(C)C.NC1=NC=NC2=C1N=CN2[C@@H]1O[C@H](COP(=O)([O-])OP(=O)([O-])[O-])[C@@H](O)[C@H]1O.O=P([O-])([O-])O.[H+]
Status: approved, transport across a membrane, chemically balanced.

Enzymes curated in Swiss-Prot (2 proteins, 1 organisms):
- Arabidopsis thaliana (Mouse-ear cress): ABCB19, ABC transporter B family member 19 (Q9LJX0; physiological direction left-to-right; experimental; PMID:38513023, PMID:39497419); ABCB1, ABC transporter B family member 1 (Q9ZR72; physiological direction left-to-right; experimental; PMID:39497419)

Literature: PMID:39497419, PMID:38513023
